Regulon: MalR regulon
Organism: Bacteroides stercoris ATCC 43183
Source: RegPrecise 3
Regulator type: Transcription factor
Regulation mode: repressor
Size: 15 genes in 7 operons
Method: comparative genomics reconstruction; positions are relative to the first gene's start codon
Biological process: Maltose utilization
Effector: Maltose
Regulator family: LacI
Regulator locus tag: BACSTE_01650
Regulog: MalR - Bacteroidaceae

Regulated operons:
Operon susC-susD-SusE-susF-susG
  Site: TAGTGCAATCGTTTGCATTC at -190 (score 5.9)
  susC (BACSTE_01657): SusC, outer membrane protein involved in starch binding
  susD (BACSTE_01658): SusD, outer membrane protein
  SusE (BACSTE_01659): Outer membrane protein SusE
  susF (BACSTE_01660): Outer membrane protein SusF
  susG (BACSTE_01661): Alpha-amylase SusG (EC 3.2.1.1)
Operon susA
  Site: CAGTGAAAACGTTTGCATAA at -107 (score 5.9)
  susA (BACSTE_00961): Alpha-amylase (Neopullulanase) SusA (EC 3.2.1.135)
Operon dpe
  Site: AAGCACAAACGTTTGCATAG at -121 (score 5.3)
  dpe (BACSTE_03243): 4-alpha-glucanotransferase (Amylomaltase) (EC 2.4.1.25)
Operon malR-malP
  Site: ACATGCAATCGTTTGCACAA at -404 (score 5.9)
  malR (BACSTE_01650): Predicted maltose-responsive transcriptional regulator, LacI family
  malP (BACSTE_01649): Predicted maltose transporter, GPH family
Operon PF02278-bgaA-BoGH2A
  Site: TTGTGCAAACGATTGCATGT at -115 (score 5.9)
  PF02278 (BACSTE_01652): Polysaccharide lyase family 8, central domain
  bgaA (BACSTE_01653): Arabinogalactan endo-1,4-beta-galactosidase
  BoGH2A (BACSTE_01654): Beta-galactosidase (EC 3.2.1.23)
Operon glgP-gys
  Site: TTATGCAAACGATTGTTTAT at -115 (score 5.5)
  glgP (BACSTE_02867): Glycogen phosphorylase (EC 2.4.1.1)
  gys (BACSTE_02866): Glycogen [starch] synthase, eukaryotic (EC 2.4.1.11)
Operon susB
  Site: TTATGCAAACGTTTGCTTTT at -104 (score 6)
  susB (BACSTE_00969): Alpha-glucosidase SusB (EC 3.2.1.20)
